# CYP2A13
Organism: Homo sapiens

Complexes listed under this subunit:
CYP2A13 x6 [PDB; PDB:4ejg, PDB:4ejh, PDB:2p85, PDB:3t3s, PDB:2pg7, PDB:2pg5, PDB:2pg6]